One lipid class (a kind of Sphingomyelin), from SwissLipids.
SMILES: CCCCCCCCC\C=C\[C@@H](O)[C@H](COP([O-])(=O)OCC[N+](C)(C)C)NC([*])=O

Name of this entry: Sphingomyelin (d14:1(4E)).